Blnk: innate immunity interactions
Curated in InnateDB. Organism: Mus musculus.

Blnk interacts with Cmtm3 (physical association). coimmunoprecipitation, mature B cell, PMID 15087455
Blnk interacts with Plcg2 (physical association). coimmunoprecipitation, B cell, B-cell lymphoma cell, PMID 19150402